alpha-D-Tyv-(1->3)-alpha-D-Man-(1->4)-alpha-L-Rha-(1->3)-alpha-D-Gal-di-trans,octa-cis-undecaprenyl diphosphate (cpd39174) in ModelSEED biochemistry

formula C79H130O24P2, charge -2; SMILES CC(C)=CCC/C(C)=C/CC/C(C)=C/CC/C(C)=C\CC/C(C)=C\CC/C(C)=C\CC/C(C)=C\CC/C(C)=C\CC/C(C)=C\CC/C(C)=C\CC/C(C)=C\COP(=O)([O-])OP(=O)([O-])O[C@H]1O[C@H](CO)[C@H](O)[C@H](O[C@@H]2O[C@@H](C)[C@H](O[C@H]3O[C@H](CO)[C@@H](O)[C@H](O[C@H]4O[C@H](C)[C@@H](O)C[C@@H]4O)[C@@H]3O)[C@@H](O)[C@H]2O)[C@H]1O; InChIKey PTVYOHQZLXNCIG-JQQKLVDBSA-L

Synonyms: D-tyvelosyl-L-rhamnosyl-D-galactose-1-diphospholipid; alpha-D-Tyv-(1->3)-alpha-D-Man-(1->4)-alpha-L-Rha-(1->3)-alpha-D-Gal-PP-Und; alpha-D-tyvelosyl-(1->3)-alpha-D-mannopyranosyl-(1->4)-alpha-L-rhamnopyranosyl-(1->3)-alpha-D-galactopyranosyl-diphospholipid

MetaCyc CPD-23736; ChEBI 157674

Formed in:
- CDPtyvelose + D-Mannosyl-L-rhamnosyl-D-galactose-1-diphospholipid <=> H+ + CDP + alpha-D-Tyv-(1->3)-alpha-D-Man-(1->4)-alpha-L-Rha-(1->3)-alpha-D-Gal-di-trans,octa-cis-undecaprenyl diphosphate (rxn55928)
- H+ [outside] + alpha-D-Tyv-(1->3)-alpha-D-Man-(1->4)-alpha-L-Rha-(1->3)-alpha-D-Gal-di-trans,octa-cis-undecaprenyl diphosphate [inside] <=> H+ [inside] + alpha-D-Tyv-(1->3)-alpha-D-Man-(1->4)-alpha-L-Rha-(1->3)-alpha-D-Gal-di-trans,octa-cis-undecaprenyl diphosphate [outside] (rxn59363)
Consumed in:
- 2 alpha-D-Tyv-(1->3)-alpha-D-Man-(1->4)-alpha-L-Rha-(1->3)-alpha-D-Gal-di-trans,octa-cis-undecaprenyl diphosphate + alpha-D-Tyv-(1->3)-beta-D-Man-(1->4)-alpha-L-Rha-(1->3)-alpha-D-Gal-PP-Und <=> 2 H+ + 2 Bactoprenyl diphosphate + Salmonella enterica serotype O:9,O:46,O:27 O antigen (rxn57247)
- 2 alpha-D-Tyv-(1->3)-alpha-D-Man-(1->4)-alpha-L-Rha-(1->3)-alpha-D-Gal-di-trans,octa-cis-undecaprenyl diphosphate <=> H+ + Bactoprenyl diphosphate + Salmonella enterica serotype O:9 O antigen (rxn59389)